Jak1 (Janus kinase 1)
Rattus norvegicus, PhosphoSitePlus kinase-substrate dataset

Notation: residue and position, then seven residues on each side, with modifiable residues in lower case

Substrates (2):
- Sh2b1 (SH2B adaptor protein 1): Y439 DRLSQGAyGGLSDRP (in vivo, mouse kinase); Y494 VHPLSTPyPPLDTPE (in vivo, mouse kinase)
- Trpv2 (transient receptor potential cation channel, subfamily V, member 2): Y335 RKFTEWCyGPVRVSL (in vivo and in vitro, human kinase); Y471 WISFMDSyFEILFLL in Ion_trans (in vivo, human kinase); Y525 GFQHTGIySVMIQKV in Ion_trans (in vivo, human kinase)
